# 7beta-hydroxysteroid dehydrogenase (gene (KEGG) 7BETA-HYDROXYSTEROID DEHYDROGENASE (NADP+) (EC:1.1.1.201), UniProt R9UAM1, HMDBP12683); also called 7beta-HSDH, NADP-dependent 7beta-hydroxysteroid dehydrogenase

Organism: Mediterraneibacter gnavus
EC: 1.1.1.201
Specific function: 7beta-hydroxysteroid dehydrogenase that catalyzes the reduction of the 7-oxo group of 7-oxo-lithocholate (7-oxo-LCA), to yield ursodeoxycholate (UDCA). As R.gnavus is a common core bacterium of the human gut microbiota, this enzyme contributes to the formation of UDCA in the human colon. UDCA is regarded as a chemopreventive beneficial secondary bile acid due to its low hydrophobicity; it protects hepatocytes and bile duct epithelial cells against necrosis and apoptosis induced by more hydrophobic secondary bile acids like deoxycholate (DCA). This enzyme is also able to catalyze the reverse reaction in vitro, i.e. the oxidation of the 7beta-hydroxy group of UDCA to 7-oxo-LCA, but much less efficiently than the reduction reaction, and this oxidation reaction is not observed in vivo. It is specific for NADPH/NADP(+) as the electron acceptor/donor since the activity observed with NADH/NAD(+) is less than 0.5% of that assayed using NADPH/NADP(+) in both directions.
Domains: adh_short (PF00106)

## Associated metabolites
Bile acid

## Gene Ontology
Biological process: bile acid catabolic process; lipid catabolic process
Molecular function: nucleotide binding; 7-beta-hydroxysteroid dehydrogenase (NADP+) activity

## References
PMID 23729502